Pathway figure: Overview of key administrative structures within the United States Department of Health and Human Services (HHS) and the FDA
Paper: Rituximab for Non‐Hodgkin's Lymphoma: A Story of Rapid Success in Translation. Andrew M. Harrison, et al. Clin Transl Sci. 2014 Feb;7(1):82-86. PMC4264563, F2
Possible Homo sapiens genes, matched automatically to the figure's text: GALNT3, CD2AP, GLI3

Caption: Overview of key administrative structures within the United States Department of Health and Human Services (HHS) and the FDA. Highlighted in dark blue is the Center for Biologics Evaluation and Research (CBER) pathway, which is specific to the approval process for rituximab. CDER = Center for Drug Evaluation and Research, CDRH = Center for Devices and Radiological Health, CFSAN = Center for Food Safety and Applied Nutrition.
